Kinetic measurements of one enzymatic reaction
Ovis aries: L-iditol 2-dehydrogenase (EC 1.1.1.14), SORD (P07846). Source: Substrate specificity of sheep liver sorbitol dehydrogenase (PMID 9461546).
  forward direction; tissue liver; pH 7.4, 23.5 °C; kcat 1 s^-1, concentration(NAD+) 0.001 M, Km(1,6-Dideoxysorbitol) 0.015 M, concentration(1,6-Dideoxysorbitol) 0.003 to 0.075 M, kcat/Km(1,6-Dideoxysorbitol) 6.7e+04 M^-1 s^-1
  forward direction; tissue liver; pH 9.9, 23.5 °C; concentration(1,6-Dideoxysorbitol) 0.004 to 0.1 M, kcat/Km(1,6-Dideoxysorbitol) 2.5e+05 M^-1 s^-1, kcat 5 s^-1, Km(1,6-Dideoxysorbitol) 0.02 M, concentration(NAD+) 0.001 M

Reaction: NAD+ + 1,6-Dideoxysorbitol <-> Unknown + NADH + H+ (SABIO-RK)